One subsystem of iRhto1108C (BioModels MODEL2408140001), a genome-scale metabolic model of an unnamed organism: 4 reactions and 4 genes.
The model assigns no subsystems; reactions are grouped by the KEGG pathway of their KEGG reaction, so a group may be only a fragment of its pathway.

1. (1'S)-averantin:NADP+ oxidoreductase
   3 H+ + NADPH + hexanoyl-1,3,6,8-tetrahydroxy-anthraquinone ⇌ averantin + NADP(+)  (cytoplasm)
   Genes: AAD14 [rt7877]
   KEGG R10309

2. aflatoxin B1 synthase, EC 1.14.13.175
   2 H+ + O-methylsterigmatocystin + 2 NADPH + 2 oxygen → aflatoxin B1 + CO2 + H2O + methanol + 2 NADP(+)  (cytoplasm)
   Genes: rt2689
   KEGG R10319

3. aflatoxin B2 synthase, EC 1.14.13.175
   dihydro-O-methylsterigmatocystin + 2 H+ + 2 NADPH + 2 oxygen → aflatoxin B2 + CO2 + H2O + methanol + 2 NADP(+)  (cytoplasm)
   Genes: rt2689
   KEGG R10320

4. acetyl-CoA carboxylase, reaction, EC 6.4.1.2
   acetyl-CoA + ATP + bicarbonate → ADP + H+ + malonyl-CoA + phosphate  (cytoplasm)
   Genes: BPL1 [rt8036] and ACC1,HFA1 [rt0271]
   KEGG R00742

Genes: AAD14, rt2689, BPL1, ACC1,HFA1

Subsystem: Aflatoxin biosynthesis